Organism: Pseudomonas aeruginosa PAO1
Source: RegPrecise 3
Regulator type: Transcription factor
Regulation mode: activator
Size: 1 genes in 1 operons
Method: comparative genomics reconstruction; positions are relative to the first gene's start codon

Regulated operons:
- cadA. Site: ACTCTGTAGTTGCTACAGGGT at -60 (score 6.4). Genes: cadA (PA3690): Lead, cadmium, zinc and mercury transporting ATPase (EC 3.6.3.3).

Regulon: CadR-PbrR regulon
Biological process: Lead resistance; Cadmium resistance
Effector: Lead ion, (Pb2+); Cadmium, ion (Cd2+)
Regulator family: MerR
Regulator locus tag: PA3689
Regulog: CadR-PbrR - Pseudomonadaceae
